EC 4.1.2.19: rhamnulose-1-phosphate aldolase (BRENDA) (part 1 of 2)
Reaction: L-rhamnulose 1-phosphate = glycerone phosphate + (S)-lactaldehyde
Class: Lyases > Carbon-carbon lyases > Aldehyde-lyases
Synonyms: aldolase, rhamnulose phosphate, L-Rhamnulose-1-phosphate aldolase, L-rhamnulose-1-phosphate aldolase (class II), L-Rhamnulose-1-phosphate L-lactaldehyde-lyase, RhaD, Rhamn-1PA, rhamnulose 1-phosphate aldolase, Rhamnulose phosphate aldolase, rhamnulose-1-phosphate aldolase, RhuA
BRENDA pathways: degradation of hexoses
KEGG pathways: Fructose and mannose metabolism; Microbial metabolism in diverse environments; Pentose and glucuronate interconversions
MetaCyc pathways: L-rhamnose degradation I

Levinson, S.L.; Krulwich, T.A. Metabolism of L-rhamnose in Arthrobacter pyridinolis (1976), J. Gen. Microbiol., 95, 277-286.
Organisms: Arthrobacter pyridinolis
Natural substrates and products: L-Rhamnulose 1-phosphate -> ? (enzyme is involved in metabolism of L-rhamnose)
Substrates and products: L-Rhamnulose 1-phosphate -> Glycerone phosphate + (S)-lactaldehyde

Akhy, M.T.; Brown, C.M.; Old, D.C. L-Rhamnose utilization in Salmonella typhimurium (1984), J. Appl. Bacteriol., 56, 269-274.
Organisms: Salmonella enterica subsp. enterica serovar Typhimurium
Natural substrates and products: L-Rhamnulose 1-phosphate -> ? (enzyme is involved in rhamnose catabolism)
Substrates and products: L-Rhamnulose 1-phosphate -> Glycerone phosphate + (S)-lactaldehyde

Feingold, D.S.; Hoffee, P.A. Other deoxy sugar aldolases (1972), The Enzymes, 3rd Ed. (Boyer, P. D. , ed. ), 7, 303-321.
Organisms: Escherichia coli, Lactiplantibacillus plantarum
Substrates and products: Glycerone phosphate + (S)-lactaldehyde -> L-Rhamnulose 1-phosphate [Escherichia coli]; Glycerone phosphate + acetaldehyde -> 5-Deoxy-L-xylulose 1-phosphate [Escherichia coli]; glycerone phosphate + D-glyceraldehyde -> D-sorbose 1-phosphate [Escherichia coli]; Glycerone phosphate + D-lactaldehyde -> 6-Deoxy-D-sorbose 1-phosphate [Escherichia coli]; Glycerone phosphate + formaldehyde -> D-Erythrulose 1-phosphate [Escherichia coli]; Glycerone phosphate + glycolaldehyde -> L-Xylulose 1-phosphate [Escherichia coli]; L-Rhamnulose 1-phosphate -> Glycerone phosphate + (S)-lactaldehyde [Lactiplantibacillus plantarum, Escherichia coli]; L-Sorbose 1-phosphate -> Glycerone phosphate + D-glyceraldehyde [Escherichia coli]; Xylulose 1-phosphate -> Glycerone phosphate + glycoaldehyde [Escherichia coli]
Metals and ions: Co2+ (restores activity of the enzyme after inactivation by dialysis against chelating agents or by treatment with SDS and 2-mercaptoethanol) [Escherichia coli]; Cs+ (Na+, Cs+, NH4+, Rb+ and K+, in the order of increasing effectiveness markedly enhance activity) [Escherichia coli]; K+ (Na+, Cs+, NH4+, Rb+ and K+, in the order of increasing effectiveness markedly enhance activity) [Escherichia coli]; Mg2+ (restores activity of the enzyme after inactivation by dialysis against chelating agents or by treatment with SDS and 2-mercaptoethanol) [Escherichia coli]; Mn2+ (restores activity of the enzyme after inactivation by dialysis against chelating agents or by treatment with SDS and 2-mercaptoethanol) [Escherichia coli]; Na+ (Na+, Cs+, NH4+, Rb+ and K+, in the order of increasing effectiveness markedly enhance activity) [Escherichia coli]; NH4+ (Na+, Cs+, NH4+, Rb+ and K+, in the order of increasing effectiveness markedly enhance activity) [Escherichia coli]; Ni2+ (restores activity of the enzyme after inactivation by dialysis against chelating agents or by treatment with SDS and 2-mercaptoethanol) [Escherichia coli]; Rb+ (Na+, Cs+, NH4+, Rb+ and K+, in the order of increasing effectiveness markedly enhance activity) [Escherichia coli]; Zn (zinc metalloenzyme) [Escherichia coli]; Zn (contains 2 gatom of zinc per mol of enzyme) [Escherichia coli]; Zn2+ (restores activity of the enzyme after inactivation by dialysis against chelating agents or by treatment with SDS and 2-mercaptoethanol) [Escherichia coli]
Activators (+): the enzyme contains 12 sulfhydryl groups per molecule [Escherichia coli]
Inhibitors (-): 1,10-phenanthroline (competitive with L-rhamnulose 1-phosphate or glycerone phosphate; noncompetitive with L-lactaldehyde) [Escherichia coli]; 2,2'-dipyridyl [Escherichia coli]; 8-hydroxyquinoline 5-sulfonic acid [Escherichia coli]; EDTA [Escherichia coli]; Li+ [Escherichia coli]; NaBH4 [Escherichia coli]
KM: 0.2 mM for glycerone phosphate [Escherichia coli]; 0.2 mM for L-rhamnulose 1-phosphate [Escherichia coli]; 1 mM for L-lactaldehyde [Escherichia coli]
kcat: 38.3 s-1 for L-rhamnulose 1-phosphate [Escherichia coli]
Subunits: tetramer (4 * 35000) [Escherichia coli]
Molecular weight: 35000 Da (4 * 35000) [Escherichia coli]; 130000-140000 Da (sucrose density gradient centrifugation) [Escherichia coli]; 135000 Da (gel filtration) [Escherichia coli]
pH optimum: 7.5 [Escherichia coli]
pH stability: 7 (0-4°C, stable for at least 3 months) [Escherichia coli]
Storage: 0-4°C, pH 7.0, 0.01 M mercaptoethanol, stable for at least 3 months [Escherichia coli]

Garcia-Junceda, E.; Shen, G.J.; Sugai, T.; Wong, C.H. A new strategy for the cloning, overexpression and one step purification of three DHAP-dependent aldolases: rhamnulose-1-phosphate aldolase, fuculose-1-phosphate aldolase and tagatose-1,6-diphosphate aldolase (1995), Bioorg. Med. Chem., 3, 945-953.
Organisms: Escherichia coli
Substrates and products: L-Rhamnulose 1-phosphate -> Glycerone phosphate + (S)-lactaldehyde
Metals and ions: Zn2+ (required, optimal concentration: 0.5 mM)
Specific activity: 6.9 µmol/min/mg
Cloning: overexpression in Escherichia coli

Sawada, H.; Takagi, Y. The metabolism of L-rhamnose in Escherichia coli (1964), Biochim. Biophys. Acta, 92, 26-32.
Organisms: Escherichia coli, Escherichia coli B / ATCC 11303
Natural substrates and products: L-Rhamnulose 1-phosphate -> ? [Escherichia coli, Escherichia coli B / ATCC 11303]
Substrates and products: Glycerone phosphate + (S)-lactaldehyde -> L-Rhamnulose 1-phosphate [Escherichia coli, Escherichia coli B / ATCC 11303]; L-Rhamnulose 1-phosphate -> Glycerone phosphate + (S)-lactaldehyde [Escherichia coli, Escherichia coli B / ATCC 11303]
Metals and ions: Mg2+ (no effect) [Escherichia coli]; Mn2+ (slight stimulation) [Escherichia coli]
Inhibitors (-): Co2+ (1 mM, 50% inhibition) [Escherichia coli]; Ni2+ (5 mM, 95% inhibition) [Escherichia coli]
Ki: 1 mM for Co2+ [Escherichia coli]
KM: 10 mM for L-rhamnulose 1-phosphate [Escherichia coli]
Specific activity: 0.3 µmol/min/mg [Escherichia coli]
Molecular weight: 130000-140000 Da (sucrose density gradient centrifugation) [Escherichia coli]; 135000 Da (gel filtration) [Escherichia coli]
pH optimum: 9.3 [Escherichia coli]
pH range: 6.3-9 (about 50% of maximal activity at pH 6.3 and at pH 9.0) [Escherichia coli]; 8.5-9.9 (pH 8.5: about 50% of maximal activity, pH 9.9: about 70% of maximal activity) [Escherichia coli]

Chiu, T.H.; Feingold, D.S. L-Rhamnulose 1-phosphate aldolase from Escherichia coli. Crystallization and properties (1969), Biochemistry, 8, 98-108.
Organisms: Escherichia coli
Substrates and products: 6-Deoxy-L-sorbose 1-phosphate -> Glycerone phosphate + D-lactaldehyde (0.8% of the activity with L-rhamnulose 1-phosphate); D-Fructose 1-phosphate -> ? (1.7% of the activity with L-rhanmnulose 1-phosphate); D-Fructose-1,6-diphosphate -> ? (1.8% of the activity with L-rhanmnulose 1-phosphate); D-Ribulose 1,5-diphosphate -> ? (1.3% of the activity with L-rhanmnulose 1-phosphate); Glycerone phosphate + (S)-lactaldehyde -> L-Rhamnulose 1-phosphate; Glycerone phosphate + acetaldehyde -> 5-Deoxy-L-xylulose 1-phosphate (at 10% of the activity with L-lactaldehyde); glycerone phosphate + D-glyceraldehyde -> D-sorbose 1-phosphate (at 50% of the activity with L-lactaldehyde); Glycerone phosphate + D-lactaldehyde -> 6-Deoxy-D-sorbose 1-phosphate (at 10% of the activity with L-lactaldehyde); Glycerone phosphate + formaldehyde -> D-Erythrulose 1-phosphate (at 10% of the activity with L-lactaldehyde); Glycerone phosphate + glycolaldehyde -> L-Xylulose 1-phosphate (at 40% of the activity with L-lactaldehyde); L-Rhamnulose 1-phosphate -> Glycerone phosphate + (S)-lactaldehyde; L-Sorbose 1-phosphate -> Glycerone phosphate + D-glyceraldehyde (0.3% of the activity with L-rhanmnulose 1-phosphate)
Metals and ions: Cs+ (Na+, Cs+, NH4+, Rb+ and K+, in the order of increasing effectiveness markedly enhance activity); K+ (Na+, Cs+, NH4+, Rb+ and K+, in the order of increasing effectiveness markedly enhance activity); Na+ (Na+, Cs+, NH4+, Rb+ and K+, in the order of increasing effectiveness markedly enhance activity); NH4+ (Na+, Cs+, NH4+, Rb+ and K+, in the order of increasing effectiveness markedly enhance activity); Rb+ (Na+, Cs+, NH4+, Rb+ and K+, in the order of increasing effectiveness markedly enhance activity)
Inhibitors (-): Li+ (LiCl); NaBH4
KM: 0.2 mM for L-xylulose 1-phosphate; 0.3 mM for L-rhamnulose 1-phosphate; 1.8 mM for D-sorbose 1-phosphate; 3 mM for glycerone phosphate; 6 mM for L-lactaldehyde
kcat: 38.3 s-1 for L-rhamnulose 1-phosphate
Specific activity: 17.2 µmol/min/mg
pH range: 6-9 (pH 6.0: about 30% of maximal activity, pH 9.9: about 50% of maximal activity)
Storage: 0-4°C, crystalline enzyme, containing 0.2-1.0% protein, stable for at least 3 months

Takagi, Y. L-Rhamnulose 1-phosphate aldolase (1966), Methods Enzymol., 9, 542-545.
Organisms: Escherichia coli, Escherichia coli B / ATCC 11303
Substrates and products: Glycerone phosphate + (S)-lactaldehyde -> L-Rhamnulose 1-phosphate [Escherichia coli, Escherichia coli B / ATCC 11303]; L-Rhamnulose 1-phosphate -> Glycerone phosphate + (S)-lactaldehyde [Escherichia coli, Escherichia coli B / ATCC 11303]
Metals and ions: Mg2+ (no effect) [Escherichia coli]; Mn2+ (no effect) [Escherichia coli]
Inhibitors (-): Co2+ [Escherichia coli]; Ni2+ [Escherichia coli]
KM: 10 mM for L-rhamnulose 1-phosphate [Escherichia coli]
Specific activity: 0.3 µmol/min/mg [Escherichia coli]
pH optimum: 9.3 [Escherichia coli]

Schwartz, N.B.; Feingold, D.S. L-Rhamnulose 1-phosphate aldolase from Escherichia coli. III. The role of divalent cations in enzyme activity (1972), Bioorg. Chem., 2, 75-86.
Organisms: Escherichia coli
Substrates and products: L-Rhamnulose 1-phosphate -> Glycerone phosphate + (S)-lactaldehyde
Metals and ions: Zn (zinc metalloenzyme); Zn (contains 2 gatom of zinc per mol of enzyme)
Inhibitors (-): 1,10-phenanthroline (competitive with L-rhamnulose 1-phosphate or glycerone phosphate); 8-hydroxyquinoline 5-sulfonic acid; p-mercuribenzoate

Schwartz, N.B.; Abram, D.; Feingold, D.S. L-Rhamnulose 1-phosphate aldolase of Escherichia coli. The role of metal in enzyme structure (1974), Biochemistry, 13, 1726-1730.
Organisms: Escherichia coli
Substrates and products: L-Rhamnulose 1-phosphate -> Glycerone phosphate + (S)-lactaldehyde
Metals and ions: Zn (zinc metalloenzyme); Zn (contains 2 gatom of zinc per mol of enzyme)
Inhibitors (-): 5,5'-dithiobis(2-nitrobenzoate); p-mercuribenzoate; SDS (competitive with L-rhamnulose 1-phosphate or glycerone phosphate, noncompetitive with L-lactaldehyde)
Subunits: tetramer (4 * 35000)
Molecular weight: 35000 Da (4 * 35000)

Chiu, T.H.; Evans, K.L.; Feingold, D.S. L-Rhamnulose-1-phosphate aldolase (1975), Methods Enzymol., 42C, 264-269.
Organisms: Escherichia coli, Escherichia coli K40
Substrates and products: Glycerone phosphate + acetaldehyde -> 5-Deoxy-L-xylulose 1-phosphate [Escherichia coli]; glycerone phosphate + D-glyceraldehyde -> D-sorbose 1-phosphate [Escherichia coli, Escherichia coli K40]; Glycerone phosphate + formaldehyde -> D-Erythrulose 1-phosphate [Escherichia coli]; Glycerone phosphate + glycolaldehyde -> L-Xylulose 1-phosphate [Escherichia coli, Escherichia coli K40]; L-Rhamnulose 1-phosphate -> Glycerone phosphate + (S)-lactaldehyde [Escherichia coli, Escherichia coli K40]; L-Sorbose 1-phosphate -> Glycerone phosphate + D-glyceraldehyde [Escherichia coli, Escherichia coli K40]; Xylulose 1-phosphate -> Glycerone phosphate + glycoaldehyde [Escherichia coli, Escherichia coli K40]
Metals and ions: Cs+ (Na+, Cs+, NH4+, Rb+ and K+, in the order of increasing effectiveness markedly enhance activity) [Escherichia coli]; K+ (Na+, Cs+, NH4+, Rb+ and K+, in the order of increasing effectiveness markedly enhance activity) [Escherichia coli]; Na+ (Na+, Cs+, NH4+, Rb+ and K+, in the order of increasing effectiveness markedly enhance activity) [Escherichia coli]; NH4+ (Na+, Cs+, NH4+, Rb+ and K+, in the order of increasing effectiveness markedly enhance activity) [Escherichia coli]; Rb+ (Na+, Cs+, NH4+, Rb+ and K+, in the order of increasing effectiveness markedly enhance activity) [Escherichia coli]; Zn (zinc metalloenzyme) [Escherichia coli]; Zn (contains 2 gatom of zinc per mol of enzyme) [Escherichia coli]
Inhibitors (-): 1,10-phenanthroline [Escherichia coli]; 2,2'-dipyridyl [Escherichia coli]; 8-hydroxyquinoline 5-sulfonic acid [Escherichia coli]; EDTA (relieved by Co2+, Zn2+, Mn2+ or Ni2+) [Escherichia coli]; HgCl2 (reversible) [Escherichia coli]; L-Rhamnitol 1-phosphate [Escherichia coli]; Li+ [Escherichia coli]; p-mercuribenzoate (reversible) [Escherichia coli]
KM: 0.1 mM for L-lactaldehyde [Escherichia coli]; 0.2 mM for glycerone phosphate [Escherichia coli]; 0.2 mM for L-rhamnulose 1-phosphate [Escherichia coli]
kcat: 38.3 s-1 for L-rhamnulose 1-phosphate [Escherichia coli]
Specific activity: 6 µmol/min/mg [Escherichia coli]
Molecular weight: 140000 Da (gel filtration, density gradient centrifugation) [Escherichia coli]
pH optimum: 7.5 [Escherichia coli]
pH range: 6.3-9 (about 50% of maximal activity at pH 6.3 and at pH 9.0) [Escherichia coli]
Stability: sulfhydryl compounds stabilize [Escherichia coli]
Storage: 0-4°C, pH 7.0, 0.01 M mercaptoethanol, stable for at least 3 months [Escherichia coli]

Al-Zarban, S.; Heffernan, L.; Nishitani, J.; Ransone, L.; Wilcox, G. Positive control of the L-rhamnose genetic system in Salmonella typhimurium LT2 (1984), J. Bacteriol., 158, 603-608.
Organisms: Salmonella enterica subsp. enterica serovar Typhimurium
Substrates and products: L-Rhamnulose 1-phosphate -> Glycerone phosphate + (S)-lactaldehyde

Kroemer, M.; Schulz, G.E. The structure of L-rhamnulose-1-phosphate aldolase (class II) solved by low-resolution SIR phasing and 20-fold NCS averaging (2002), Acta Crystallogr. Sect. D, 58, 824-832.
Organisms: Escherichia coli
Protein: rhaD (P32169)
Substrates and products: L-Rhamnulose 1-phosphate -> Glycerone phosphate + (S)-lactaldehyde
Crystal structure: hanging drop method, crystallizes in space group P3(2)21
Names used: L-rhamnulose-1-phosphate aldolase (class II)

Kroemer, M.; Merkel, I.; Schulz, G.E. Structure and catalytic mechanism of L-rhamnulose-1-phosphate aldolase (2003), Biochemistry, 42, 10560-10568.
Organisms: Escherichia coli
Protein: rhaD (P32169)
Substrates and products: L-Rhamnulose 1-phosphate -> Glycerone phosphate + (S)-lactaldehyde
Variants: E117Q (0.1% of the activity of the wild-type enzyme with L-rhamnulose 1-phosphate as substrate, the ratio of turnover number to Km-value is 0.04% of the wild-type ratio); E171A (0.4% of the activity of the wild-type enzyme with L-rhamnulose 1-phosphate as substrate, the ratio of turnover number to Km-value is 0.3% of the wild-type ratio); E171Q (0.4% of the activity of the wild-type enzyme with L-rhamnulose 1-phosphate as substrate, the ratio of turnover number to Km-value is 0.1% of the wild-type ratio); E171S (2% of the activity of the wild-type enzyme with L-rhamnulose 1-phosphate as substrate, the ratio of turnover number to Km-value is 0.7% of the wild-type ratio); E192A (as active as the wild-type enzyme with L-rhamnulose 1-phosphate); G264Stop (75% of the activity of the wild-type enzyme with L-rhamnulose 1-phosphate as 23% of the activity of the wild-type enzyme with L-rhamnulose 1-phosphate as substrate, the ratio of turnover number to Km-value is 7% of the wild-type ratio); N29A (4% of the activity of the wild-type enzyme with L-rhamnulose 1-phosphate as substrate, the ratio of turnover number to Km-value is 0.9% of the wild-type ratio); R28S (9% of the activity of the wild-type enzyme with L-rhamnulose 1-phosphate as substrate, the ratio of turnover number to Km-value is 2% of the wild-type ratio)
Crystal structure: structure established at 1.35 A resolution in a crystal form that is obtained by a surface mutation and has one subunit of the C4-symmetric tetramer in the asymmetric unit. Crystals of the wild-type enzyme with their 20 crystallographically asymmetric subunits diffract to only 2.7 A resolution are much too complex for a convenient analysis of structural modifications. For both reasons, a more suitable crystal form is obtained by producing the six point mutants W8T, Q51R, Q52E, D98Y, E192A and E254R at the protein surface far away from the active center

Franke, D.; Machajewski, T.; Hsu, C.C.; Wong, C.H. One-pot synthesis of L-fructose using coupled multienzyme systems based on rhamnulose-1-phosphate aldolase (2003), J. Org. Chem., 68, 6828-6831.
Organisms: Escherichia coli
Application: synthesis (highly efficient enzymatic synthesis of L-fructose based on rhamnulose-1-phosphate aldolase and acid phosphatase using racemic glyceraldehyde and dihydroxyacetone phosphate as substrates. Enantiomerically pure L-fructose is obtained)

Grueninger, D.; Schulz, G.E. Antenna domain mobility and enzymatic reaction of L-rhamnulose-1-phosphate aldolase (2008), Biochemistry, 47, 607-614.
Organisms: Escherichia coli
Protein: rhaD (P32169)
Substrates and products: L-Rhamnulose 1-phosphate -> Glycerone phosphate + (S)-lactaldehyde
KM: 1.9 mM for L-rhamnulose 1-phosphate (mutant enzyme Q11W, in 60 mM Tris-HCl pH 7.5, 60 mM KCl); 2 mM for L-rhamnulose 1-phosphate (mutant enzyme K15W, in 60 mM Tris-HCl pH 7.5, 60 mM KCl); 2 mM for L-rhamnulose 1-phosphate (wild type enzyme, in 60 mM Tris-HCl pH 7.5, 60 mM KCl); 2.5 mM for L-rhamnulose 1-phosphate (mutant enzyme K15Y, in 60 mM Tris-HCl pH 7.5, 60 mM KCl); 5.4 mM for L-rhamnulose 1-phosphate (mutant enzyme L84W, in 60 mM Tris-HCl pH 7.5, 60 mM KCl)
Variants: K15W (reduced activity); K15Y (reduced activity); K248G/R253A/E254A/E192A (reduced activity); L84W (reduced activity); Q11W (reduced activity)
Crystal structure: mutant enzymes by hanging drop vapour diffusion method, with 100 mM sodium acetate pH 4.5, 50% (v/v) ethylene glycol and 5% (w/v) PEG1000
Cloning: expressed in Escherichia coli strain JM105
Purification: Superdex 200 gel filtration
Names used: L-Rhamnulose-1-phosphate aldolase; RhuA

Sugiyama, M.; Hong, Z.; Greenberg, W.A.; Wong, C.H. In vivo selection for the directed evolution of L-rhamnulose aldolase from L-rhamnulose-1-phosphate aldolase (RhaD) (2007), Bioorg. Med. Chem., 15, 5905-5911.
Organisms: Escherichia coli, Escherichia coli W3110 / ATCC 27325
Substrates and products: L-Rhamnulose 1-phosphate -> Glycerone phosphate + (S)-lactaldehyde [Escherichia coli, Escherichia coli W3110 / ATCC 27325]
Cloning: expressed in Escherichia coli strain BL21 (DE3) [Escherichia coli]
Names used: L-Rhamnulose-1-phosphate aldolase [Escherichia coli]; RhaD [Escherichia coli]

Jimenez, A.; Clapes, P.; Crehuet, R. Protein flexibility and metal coordination changes in DHAP-dependent aldolases (2009), Chemistry, 15, 1422-1428.
Organisms: Escherichia coli
Protein: rhaD (P32169)
Substrates and products: dihydroxyacetone phosphate + L-lactaldehyde <=> L-rhamnulose 1-phosphate
Metals and ions: Zn2+
kcat: 9.1 s-1 for dihydroxyacetone phosphate
Subunits: homotetramer
Names used: rhamnulose-1-phosphate aldolase; RhuA

Pinsach, J.; de Mas, C.; Lopez-Santin, J.; Striedner, G.; Bayer, K. Influence of process temperature on recombinant enzyme activity in Escherichia coli fed-batch cultures (2008), Enzyme Microb. Technol., 43, 507-512.
Organisms: Escherichia coli
Natural substrates and products: L-rhamnulose 1-phosphate <=> dihydroxyacetone phosphate + L-lactaldehyde
Metals and ions: Zn2+
Specific activity: 3.3 µmol/min/mg (enzyme activity in culture performed at 37°C); 4.2 µmol/min/mg (enzyme activity in culture performed at 28°C)
Cloning: expression in Escherichia coli cells
Names used: rhamnulose 1-phosphate aldolase; RhuA

Vidal, L.; Pinsach, J.; Striedner, G.; Caminal, G.; Ferrer, P. Development of an antibiotic-free plasmid selection system based on glycine auxotrophy for recombinant protein overproduction in Escherichia coli (2008), J. Biotechnol., 134, 127-136.
Organisms: Escherichia coli
Substrates and products: dihydroxyacetone phosphate + L-lactaldehyde <=> L-rhamnulose 1-phosphate
Molecular weight: 32000 Da (determined by SDS-PAGE)
Cloning: overexpression in Escherichia coli cells
Names used: rhamnulose 1-phosphate aldolase; RhuA

Calveras, J.; Egido-Gabas, M.; Gomez, L.; Casas, J.; Parella, T.; Joglar, J.; Bujons, J.; Clapes, P. Dihydroxyacetone phosphate aldolase catalyzed synthesis of structurally diverse polyhydroxylated pyrrolidine derivatives and evaluation of their glycosidase inhibitory properties (2009), Chemistry, 15, 7310-7328.
Organisms: Escherichia coli
Protein: rhaD (P32169)
Substrates and products: (2S,3S)-3-methyl-1-oxopentane-2-benzylcarbamate -> (2S,3S,4S,5S)-2-(hydroxymethyl)pyrrolidine-5-((S)-sec-butyl)-3,4-diol + N-ethyl-(2S,3S,4S,5S)-2-(hydroxymethyl)pyrrolidine-5-((S)-sec-butyl)-3,4-diol (product: product ratio 55:45); (R)-1-oxobutane-2-benzylcarbamate -> (2S,3S,4S,5R)-2-(hydroxymethyl)pyrrolidine-5-ethyl-3,4-diol + (2R,3S,4R,5R)-2-(hydroxymethyl)pyrrolidine-5-ethyl-3,4-diol + N-ethyl-(2S,3S,4S,5R)-2-(hydroxymethyl)pyrrolidine-5-ethyl-3,4-diol + N-ethyl-(2R,3S,4R,5R)-2-(hydroxymethyl)pyrrolidine-5-ethyl-3,4-diol (product: product ratio 48:30:11:11); (R)-1-oxohexane-2-benzylcarbamate -> (2S,3S,4S,5R)-2-(hydroxymethyl)pyrrolidine-5-propyl-3,4-diol + (2R,3S,4R,5R)-2-(hydroxymethyl)pyrrolidine-5-propyl-3,4-diol + N-ethyl-(2R,3S,4R,5R)-2-(hydroxymethyl)pyrrolidine-5-propyl-3,4-diol + N-ethyl-(2S,3S,4S,5R)-2-(hydroxymethyl)-pyrrolidine-5-propyl-3,4-diol (product: product ratio 28:63:5:5); (R)-1-oxopentane-2-benzylcarbamate -> (2S,3S,4S,5R)-2-(hydroxymethyl)pyrrolidine-5-propyl-3,4-diol + (2R,3S,4R,5R)-2-(hydroxymethyl)pyrrolidine-5-propyl-3,4-diol + N-ethyl-(2S,3S,4S,5R)-2-(hydroxymethyl)pyrrolidine-5-propyl-3,4-diol + N-ethyl-(2R,3S,4R,5R)-2-(hydroxymethyl)pyrrolidine-5-propyl-3,4-diol (product: product ratio 44:34:11:10); (R)-3-methyl-1-oxobutane-2-benzylcarbamate -> (2R,3S,4R,5R)-2-(hydroxymethyl)pyrrolidine-5-isopropyl-3,4-diol; (R)-4-methyl-1-oxopentane-2-benzylcarbamate -> (2S,3S,4S,5R)-2-(hydroxymethyl)pyrrolidine-5-isobutyl-3,4-diol + (2R,3S,4R,5R)-2-(hydroxymethyl)pyrrolidine-5-isobutyl-3,4-diol + N-ethyl-(2R,3S,4R,5R)-2-(hydroxymethyl)pyrrolidine-5-isobutyl-3,4-diol + N-ethyl-(2S,3S,4S,5R)-2-(hydroxymethyl)pyrrolidine-5-isobutyl-3,4-diol (product: product ratio 32:43:16.9); (S)-1-oxo-3-phenylpropan-2-benzylcarbamate -> (2S,3S,4S,5S)-2-(hydroxymethyl)pyrrolidine-5-benzyl-3,4-diol; (S)-1-oxobutane-2-benzylcarbamate -> (2S,3S,4S,5S)-2-(hydroxymethyl)pyrrolidine-5-ethyl-3,4-diol; (S)-1-oxohexane-2-benzylcarbamate -> (2S,3S,4S,5S)-2-(hydroxymethyl)pyrrolidine-5-butyl-3,4-diol + (2S,3S,4R,5S)-2-(hydroxymethyl)pyrrolidine-5-butyl-3,4-diol (product: product ratio 93:7); (S)-1-oxopentane-2-benzylcarbamate -> (2S,3S,4S,5S)-2-(hydroxymethyl)pyrrolidine-5-propyl-3,4-diol; (S)-3-methyl-1-oxobutane-2-benzylcarbamate -> (2S,3S,4S,5S)-2-(hydroxymethyl)pyrrolidine-5-isopropyl-3,4-diol + N-ethyl-(2S,3S,4S,5S)-2-(hydroxymethyl)pyrrolidine-5-isopropyl-3,4-diol (product: product ratio 84:16); (S)-4-methyl-1-oxopentane-2-benzylcarbamate -> (2S,3S,4S,5S)-2-(hydroxymethyl)pyrrolidine-5-isobutyl-3,4-diol + (2S,3S,4R,5S)-2-(hydroxymethyl)pyrrolidine-5-isobutyl-3,4-diol + N-ethyl-(2S,3S,4S,5S)-2-(hydroxymethyl)pyrrolidine-5-isobutyl-3,4-diol (product: product ratio 71:6:23); 2-methyl-1-oxopropane-2-benzylcarbamate -> (2S,3S,4S)-2-(hydroxymethyl)pyrrolidine-5-dimethyl-3,4-diol + (2R,3S,4R)-2-(hydroxymethyl)pyrrolidine-5-dimethyl-3,4-diol (product: product ratio 44:56); RhuA is highly stereoselective with (S)-N-Cbz-2-aminoaldehydes (90-100% syn (i.e., 3R,4S) adduct), whereas those with R configuration give mixtures of anti/syn adducts, for iPr and iBu substituents, RhuA furnishes the anti adduct with high stereoselectivity
Names used: L-Rhamnulose-1-phosphate aldolase; RhuA

Ruiz, J.; Pinsach, J.; Alvaro, G.; Gonzáález, G.; de Mas, C.; Resina, D.; Lopez-Santin, J. Alternative production process strategies in E. coli improving protein quality and downstream yields (2009), Process Biochem., 44, 1039-1045.
Organisms: Escherichia coli
Natural substrates and products: L-Rhamnulose 1-phosphate <=> Glycerone phosphate + (S)-lactaldehyde
Cloning: His-tagged enzyme is expressed in Escherichia coli M15DELTAglyA cells
Purification: only 55% of immobilization yield is achieved when immobilized metal affinity chromatography is used to purify and immobilize RhuA from cellular lysate in a single step
Names used: RhuA

Garrabou, X.; Joglar, J.; Parella, T.; Crehuet, R.; Bujons, J.; Clapés, P. Redesign of the phosphate binding site of L-rhamnulose-1-phosphate aldolase towards a dihydroxyacetone dependent aldolase (2011), Adv. Synth. Catal., 353, 89-99.
Organisms: Escherichia coli
Protein: rhaD (P32169)
Substrates and products: (benzyloxy)acetaldehyde + dihydroxyacetone <=> (3R,4S)-5-(benzyloxy)-1,3,4-trihydroxypentan-2-one + (3R,4R)-5-(benzyloxy)-1,3,4-trihydroxypentan-2-one (favored direction of reaction); benzyl (2-oxoethyl)carbamate + dihydroxyacetone <=> benzyl [(2S,3R)-2,3,5-trihydroxy-4-oxopentyl]carbamate + benzyl [(2R,3R)-2,3,5-trihydroxy-4-oxopentyl]carbamate (favored direction of reaction); benzyl [(2R)-1-oxopropan-2-yl]carbamate + dihydroxyacetone <=> benzyl [(2R,3S,4R)-3,4,6-trihydroxy-5-oxohexan-2-yl]carbamate + benzyl [(2R,3R,4R)-3,4,6-trihydroxy-5-oxohexan-2-yl]carbamate (favored direction of reaction); dihydroxyacetone + L-lactaldehyde <=> L-rhamnulose 1-phosphate (favored direction of reaction); dihydroxyacetone phosphate + L-lactaldehyde -> ?; dihydroxyacetone phosphate + L-lactaldehyde <=> L-rhamnulose 1-phosphate (favored direction of reaction); L-rhamnulose 1-phosphate <=> dihydroxyacetone phosphate + L-lactaldehyde; N-formylglycinal + dihydroxyacetone <=> N-[(2S,3R)-2,3,5-trihydroxy-4-oxopentyl]formamide + N-[(2R,3R)-2,3,5-trihydroxy-4-oxopentyl]formamide
Inhibitors (-): phosphate (the aldol addition of dihydroxyacetobe is strongly inhibited by phosphate); sulfate
IC50: 0.5 mM for phosphate (wild type enzyme, at pH 7.0 and 25°C)
KM: 0.6 mM for dihydroxyacetone phosphate (wild type enzyme, apparent value, at pH 7.0 and 25°C); 7 mM for dihydroxyacetone phosphate (mutant enzyme N29D, apparent value, at pH 7.0 and 25°C); 1125 mM for dihydroxyacetone (wild type enzyme, apparent value, at pH 7.0 and 25°C); 1339 mM for dihydroxyacetone (mutant enzyme N29D, apparent value, at pH 7.0 and 25°C)
Specific activity: 0.002 µmol/min/mg (mutant enzyme S75D, using L-rhamnulose-1-phosphate as substrate, at pH 7.0 and 25°C); 0.005 µmol/min/mg (mutant enzyme N32D, using L-rhamnulose-1-phosphate as substrate, at pH 7.0 and 25°C); 0.006 µmol/min/mg (mutant enzyme S116D, using L-rhamnulose-1-phosphate as substrate, at pH 7.0 and 25°C); 0.2 µmol/min/mg (mutant enzyme N29D, using L-rhamnulose-1-phosphate as substrate, at pH 7.0 and 25°C); 3.8 µmol/min/mg (wild type enzyme, using L-rhamnulose-1-phosphate as substrate, at pH 7.0 and 25°C)
Variants: N29D (the mutant shows 5.3% of the wild type activity, the mutation increases by 3fold the Vappmax of aldol addition reactions of dihydroxyacetone to other aldehyde acceptors rather than the natural L-lactaldehyde); N32D (the mutant shows 0.1% of the wild type activity); S116D (the mutant shows 0.2% of the wild type activity); S75D (the mutant shows 0.1% of the wild type activity); T115D (completely inactive)
Cloning: expressed in Escherichia coli strain M-15
Purification: HR 16/40 afinity column chromatography
Names used: L-Rhamnulose-1-phosphate aldolase; RhuA

Ardao, I.; Comenge, J.; Benaiges, M.D.; Alvaro, G.; Puntes, V.F. Rational nanoconjugation improves biocatalytic performance of enzymes: aldol addition catalyzed by immobilized rhamnulose-1-phosphate aldolase (2012), Langmuir, 28, 6461-6467.
Organisms: Escherichia coli
Application: synthesis (use as model enzyme for the immobilization onto gold nanoparticles and application as biocatalyst of the aldol addition reaction between dihydroxyacetone phosphate and (S)-Cbz-alaninal during two reaction cycles. In these conditions, an improved reaction yield and selectivity, together with a fourfold activity enhancement are observed)
Names used: RhuA

Garrabou, X.; Calveras, J.; Joglar, J.; Parella, T.; Bujons, J.; Clapes, P. Highly efficient aldol additions of DHA and DHAP to N-Cbz-amino aldehydes catalyzed by L-rhamnulose-1-phosphate and L-fuculose-1-phosphate aldolases in aqueous borate buffer (2011), Org. Biomol. Chem., 9, 8430-8436.
Organisms: Escherichia coli
Substrates and products: dihydroxyacetone phosphate + N-Cbz-(2R)-2-amino-3-methylbutanal -> N-Cbz-5-amino-1,3,4-trihydroxyoctan-2-one (product: yield 93%, ratio of (3R,4S) to (3S,4R) product is 2:98); dihydroxyacetone phosphate + N-Cbz-(2S)-2-amino-3-methylbutanal -> N-Cbz-5-amino-1,3,4-trihydroxyoctan-2-one (product: yield 93%, ratio of (3R,4S) to (3S,4R) product is 98:2); dihydroxyacetone phosphate + N-Cbz-(2S)-2-aminobutanal -> N-Cbz-5-amino-1,3,4-trihydroxyheptan-2-one (product: yield 94%, ratio of (3R,4S) to (3S,4R) product is 98:2); dihydroxyacetone phosphate + N-Cbz-(2S)-2-aminopropanal -> N-Cbz-5-amino-1,3,4-trihydroxyhexan-2-one (product: yield 99%, ratio of (3R,4S) to (3S,4R) product is 98:2); dihydroxyacetone phosphate + N-Cbz-aminoacetaldehyde -> N-Cbz-5-amino-1,3,4-trihydroxypentan-2-one (yield 91%, ratio of (3R,4S) to (3S,4R) product is 94:6; product: yield 91%, ratio of (3R,4S) to (3S,4R) product is 94:6)

Oroz-Guinea, I.; Sanchez-Moreno, I.; Mena, M.; Garcia-Junceda, E. Hyperthermophilic aldolases as biocatalyst for C-C bond formation rhamnulose 1-phosphate aldolase from Thermotoga maritima (2015), Appl. Microbiol. Biotechnol., 99, 3057-3068 .
Organisms: Thermotoga maritima
Natural substrates and products: Glycerone phosphate + (S)-lactaldehyde <=> L-Rhamnulose 1-phosphate; L-Rhamnulose 1-phosphate <=> Glycerone phosphate + (S)-lactaldehyde
Substrates and products: Glycerone phosphate + (S)-lactaldehyde <=> L-Rhamnulose 1-phosphate (more than 90% aldol formation at 45°C); glycerone phosphate + benzyloxyacetaldehyde -> (3R,4S)-5-(benzyloxy)-3,4-dihydroxy-2-oxopentyl phosphate (68% aldol formation at 45°C); glycerone phosphate + ethyl-3-methyl-4-oxocrotonate -> (3R,4S,5E)-7-ethoxy-3,4-dihydroxy-5-methyl-2,7-dioxohept-5-en-1-yl phosphate (87% aldol formation at 45°C); glycerone phosphate + phenylacetaldehyde -> (3R,4S)-3,4-dihydroxy-2-oxo-5-phenylpentyl phosphate (53% aldol formation at 45°C)
Metals and ions: Co2+ (maximum activity at 0.1875 mM)
KM: 3.6 mM for L-rhamnulose 1-phosphate (at pH 8.0 and 25°C)
kcat: 2.52 s-1 for L-rhamnulose 1-phosphate (at pH 8.0 and 25°C)
kcat/KM: 0.7 mM-1 s-1 for L-rhamnulose 1-phosphate (at pH 8.0 and 25°C)
Subunits: homotetramer (4 * 29000, SDS-PAGE); homotetramer (4 * 28900, calculated from amino acid sequence)
Molecular weight: 114000 Da (gel filtration)
pH optimum: 8
Temperature optimum: 95 °C
Thermal stability: 80-115 °C (the enzyme shows a half-life of 44 h, 33 h and 3.5 h at 80°C, 95°C and 115°C, respectively)
Storage: 25°C, 28 days, about 30% loss of activity; 4°C, 28 days, less than 20% loss of activity
Organic solvents: acetonitrile (the enzyme retains 90 % of its activity in the presence of 40 % (v/v) of acetonitrile)
Cloning: expressed in Escherichia coli BL21(DE3) cells
Purification: Ni-IDA agarose column chromatography
Names used: Rha-1PA; TM1072